A biosynthetic gene cluster
Organism: Aspergillus fumigatus Af293 (NCBI taxon 330879)
Biosynthetic class: NRPS
Locus: NC_007196.1, positions 3610653-3612376. Evidence linking the locus to the compound: Knock-out studies [doi:10.1038/s41467-022-32394-x]
Annotation: completeness partial, quality questionable, entry pending.

Genes, in cluster order
- AFUA_3G13690 (XP_754255.1; 502 aa, + strand): pyoverdine/dityrosine biosynthesis family protein, putative. predicted role: biosynthetic, additional; domains DIT1_PvcA

References: doi:10.1038/s41467-022-32394-x

This cluster makes fumicicolin A (MIBiG BGC0003024).

Compounds
- fumicicolin A: structure evidence: NMR [doi:10.1038/s41467-022-32394-x]